Pyridoxine 5'-phosphate biosynthesis in Salmonella arizonae (strain ATCC BAA-731 / CDC346-86 / RSK2980)

Class: Cofactor biosynthesis

Sub-pathway: pyridoxine 5'-phosphate from D-erythrose 4-phosphate
Step 1 of 5: D-erythrose-4-phosphate dehydrogenase, gene epd (SARI_04575), UniProt A9MRF0, EC 1.2.1.72
  D-erythrose 4-phosphate + NAD(+) + H2O = 4-phospho-D-erythronate + NADH + 2 H(+) [RHEA:12056]
  Location: Cytoplasm
  Evidence for the pathway: by sequence model
Step 2 of 5: Erythronate-4-phosphate dehydrogenase, gene pdxB (SARI_00529), UniProt A9MJ55, EC 1.1.1.290
  4-phospho-D-erythronate + NAD(+) = (R)-3-hydroxy-2-oxo-4-phosphooxybutanoate + NADH + H(+) [RHEA:18829]
  Location: Cytoplasm
  Evidence for the pathway: by sequence model
Step 3 of 5: Phosphoserine aminotransferase, gene serC (SARI_01986), UniProt A9MHX6, EC 2.6.1.52
  O-phospho-L-serine + 2-oxoglutarate = 3-phosphooxypyruvate + L-glutamate [RHEA:14329]
  4-(phosphooxy)-L-threonine + 2-oxoglutarate = (R)-3-hydroxy-2-oxo-4-phosphooxybutanoate + L-glutamate [RHEA:16573]
  Cofactors: pyridoxal 5'-phosphate
  Location: Cytoplasm
  Evidence for the pathway: by sequence model
Step 4 of 5: 4-hydroxythreonine-4-phosphate dehydrogenase, gene pdxA (SARI_02913), UniProt A9MQG1, EC 1.1.1.262
  4-(phosphooxy)-L-threonine + NAD(+) = 3-amino-2-oxopropyl phosphate + CO2 + NADH [RHEA:32275]
  Cofactors: Zn(2+), Mg(2+), Co(2+)
  Location: Cytoplasm
  Evidence for the pathway: by sequence model
